Automatic matches of the figure's words to Homo sapiens gene names (unchecked): MIR28, MIR3960, ACY1, ARF4, AIP, GID8, MIR7-1, SP6, TF, POLE

Caption: A mode chart of miRNA-mediated regulatory network related to grape berry seed and stone development. Green rectangle represents diverse VvmiRNAs which might regulate seed and seed coat development, whereas yellow rectangle indicates their corresponding target genes. The blue ellipse donates the metabolism pathways and specific tissues of VvmiRNAs and their target gene mediated in grape seed and seed coat development
Paper: Identification of miRNAs-mediated seed and stone-hardening regulatory networks and their signal pathway of GA-induced seedless berries in grapevine (V. vinifera L.). Peipei Wang, et al. BMC Plant Biol. 2021;21:442. PMC8480016, F8
Pathway figure: Identification of miRNAs-mediated seed and stone-hardening regulatory networks and their signal pathway of GA-induced seedless berries in grapevine (V. vinifera L.)
